EC 2.3.1.63: 1-alkylglycerophosphocholine O-acyltransferase

Class: Transferases (EC 2.-.-.-) > Acyltransferases (EC 2.3.-.-) > Transferring groups other than amino-acyl groups (EC 2.3.1.-)
Reaction catalysed:
- a 1-O-alkyl-sn-glycero-3-phosphocholine + an acyl-CoA = a 1-O-alkyl-2-acyl-sn-glycero-3-phosphocholine + CoA
Rhea reactions: a 1-O-alkyl-sn-glycero-3-phosphocholine + an acyl-CoA = a 1-O-alkyl-2-acyl-sn-glycero-3-phosphocholine + CoA (RHEA:23992)
Comments:
- May be identical with EC 2.3.1.23.
Pathways recorded on its proteins:
- Lipid metabolism; phospholipid metabolism (2)

Swiss-Prot proteins (2 in 2 organisms):
- Homo sapiens (Human): LPCAT4 (Q643R3)
- Mus musculus (Mouse): Lpcat4 (Q6NVG1)
